cGAS‒STING signaling and function in metabolism and kidney diseases
cGAS‒STING signaling and function in metabolism and kidney diseases. Juli Bai, et al. J Mol Cell Biol. 2021 Oct;13(10):728-738. PMC8718186, F2

The cGAS‒STING pathway in metabolic and kidney diseases. HFD, MCD diet, or alcohol induces the activation of the cGAS‒STING pathway in metabolic tissues such as adipose tissue and the liver. In adipose tissue, activated cGAS‒STING pathway promotes inflammation and suppresses thermogenesis, resulting in obesity and insulin resistance in mice. In the liver, cGAS‒STING activation is associated with the development of ALD, NAFL, and NASH. In the kidney, activated cGAS‒STING pathway contributes to both AKI and CKD.
